suppressor of cytokine signaling 5
KEGG ortholog K04698
Symbol: SOCS5

[Pathways]
  JAK-STAT signaling pathway (map04630)
  Prolactin signaling pathway (map04917)

[Functional classification]
  KEGG Orthology (KO) > Brite Hierarchies > Protein families: genetic information processing > Ubiquitin system
  Ubiquitin system > Ubiquitin ligases (E3) > Multi subunit type E3 > Cul5 complex > Target recognizing subunit

[Genes in model organisms]
  Homo sapiens (human): SOCS5
  Mus musculus (house mouse): Socs5
  Drosophila melanogaster (fruit fly): Socs36E
  Rattus norvegicus (rat): Socs5
  Danio rerio (zebrafish): socs9, socs5b, socs5a

[References]
  Kile BT et al. The SOCS box: a tale of destruction and degradation. Trends Biochem Sci 27:235-41 (2002) doi:10.1016/S0968-0004(02)02085-6
  Kario E et al. Suppressors of cytokine signaling 4 and 5 regulate epidermal growth factor receptor signaling. J Biol Chem 280:7038-48 (2005) doi:10.1074/jbc.M408575200
